2-tert-butyl-9-fluoro-3,6-dihydro-7H-benz(h)imidazo(4,5-f)isoquinoline-7-one
Oryctolagus cuniculus, Comparative Toxicogenomics Database, MeSH C524063

Interactions in context:
- [2-tert-butyl-9-fluoro-3,6-dihydro-7H-benz(h)imidazo(4,5-f)isoquinoline-7-one co-treated with PRL protein] inhibits the reaction [Promegestone results in increased phosphorylation of HLTF protein] (PMID 20562009)
